Ligand: B1AVK5
Organism: Mus musculus

Receptors in cell-cell communication lists:
- A0A2R8W6P0: listed by OmniPath ligrecextra; PMID 32196115
- A0A571BEJ4: listed by OmniPath ligrecextra; PMID 31462748, 25118328, 28968187
- A2APM2: listed by OmniPath ligrecextra; stimulation
- Cd93 (Complement component C1q receptor): listed by OmniPath ligrecextra; PMID 1377218, 16189514
- Itga1 (Integrin alpha-1): listed by OmniPath ligrecextra; stimulation; PMID 32196115
- Itga2 (Integrin alpha-2): listed by OmniPath ligrecextra; stimulation; PMID 32196115, 10381815
- Itgav (Integrin alpha-V): listed by OmniPath ligrecextra; stimulation; PMID 32196115
- Itgb1 (Integrin beta-1): listed by OmniPath ligrecextra; stimulation; PMID 32196115, 10381815
- Sdc1 (Syndecan-1): listed by OmniPath ligrecextra; stimulation
- Sdc4 (Syndecan-4): listed by OmniPath ligrecextra; stimulation